12-methyl-trans-tetra-dec-2-enoyl-ACP (cpd11514) in ModelSEED biochemistry

formula C26H47N2O8PRS, charge -1, mass 579.0

Formed in:
- 12-methyl-3-hydroxy-tetra-decanoyl-ACP <=> H2O + 12-methyl-trans-tetra-dec-2-enoyl-ACP (rxn05377, EC 4.2.1.0)
Consumed in:
- NADPH + H+ + 12-methyl-trans-tetra-dec-2-enoyl-ACP <=> NADP + 12-methyl-tetra-decanoyl-ACP (rxn05378, EC 1.3.1.0)
- NADH + H+ + 12-methyl-trans-tetra-dec-2-enoyl-ACP <=> NAD + 12-methyl-tetra-decanoyl-ACP (rxn05437, EC 1.3.1.0)